malealdehyde
Homo sapiens, Comparative Toxicogenomics Database, MeSH C015977

Malealdehyde results in increased expression of mRNA:
- GCLC, GSTA3, HDAC8 (PMID 35750087)

Malealdehyde affects the expression of mRNA:
- GSTP1, HDAC2, HDAC9 (PMID 35750087)

Malealdehyde results in decreased expression of mRNA:
- TP53 (PMID 35750087)

Malealdehyde results in decreased activity of protein:
- TXN (PMID 27402187)

Effects on cell and tissue processes:
- malealdehyde results in increased cell death, in Hepatocytes, Cells, Cultured (PMID 32544017)
- [Glutathione results in increased cellular aldehyde metabolic process] promotes the reaction [malealdehyde analog binds to Glutathione], in Microsomes, Liver (PMID 32633501)
- [N(alpha)-acetyllysine results in increased cellular aldehyde metabolic process] promotes the reaction [malealdehyde analog binds to Glutathione], in Microsomes, Liver (PMID 32633501)
- malealdehyde results in decreased cellular metabolic process, in Hepatocytes, Cells, Cultured (PMID 32544017)
- malealdehyde results in increased DNA modification, in Hepatocytes, Cells, Cultured (PMID 32544017)
- [malealdehyde results in increased DNA modification] which results in increased abundance of 8-Hydroxy-2'-Deoxyguanosine, in Hepatocytes, Cells, Cultured (PMID 32544017)
- malealdehyde affects glutathione metabolic process, in Hepatocytes, Cells, Cultured (PMID 32544017)
- [malealdehyde affects glutathione metabolic process] which affects the abundance of Glutathione, in Hepatocytes, Cells, Cultured (PMID 32544017)
- malealdehyde results in increased negative regulation of cell differentiation, in Hep G2 Cells (PMID 35750087)
- malealdehyde results in increased negative regulation of cell differentiation, in Hepatocytes, Cell Line, Transformed (PMID 35750087)
- [malealdehyde results in increased negative regulation of cell differentiation] which results in increased expression of PROM1 protein, in Hep G2 Cells (PMID 35750087)
- [malealdehyde results in increased negative regulation of cell differentiation] which results in increased expression of PROM1 protein, in Hepatocytes, Cell Line, Transformed (PMID 35750087)
- malealdehyde results in increased positive regulation of cell death, in Hepatocytes, Cell Line, Transformed (PMID 35750087)
- malealdehyde results in increased positive regulation of cell death, in Hep G2 Cells (PMID 35750087)
- malealdehyde results in increased positive regulation of mitotic cell cycle, in Hep G2 Cells (PMID 35750087)
- malealdehyde results in increased positive regulation of mitotic cell cycle, in Hepatocytes, Cell Line, Transformed (PMID 35750087)
- malealdehyde results in increased protein oxidation, in Hepatocytes, Cells, Cultured (PMID 32544017)
- [[CYP3A4 protein co-treated with NADP co-treated with Glutathione] results in increased triterpenoid metabolic process] which results in increased chemical synthesis of malealdehyde analog, in Cell-Free System (PMID 32633501)
- [[[CYP3A4 protein co-treated with NADP co-treated with Glutathione] results in increased triterpenoid metabolic process] which results in increased chemical synthesis of malealdehyde analog] results in increased abundance of [Glutathione binds to malealdehyde analog], in Cell-Free System (PMID 32633501)
- [Ketoconazole results in decreased triterpenoid metabolic process] results in decreased abundance of [Glutathione binds to malealdehyde analog], in Microsomes, Liver (PMID 32633501)
- [NADP results in increased triterpenoid metabolic process] which results in increased chemical synthesis of malealdehyde analog, in Microsomes, Liver (PMID 32633501)
